Pathway figure: Overall possible mechanism of CS-PAC-AgNPs induced mitochondrial apoptotic signaling pathway
Paper: Mitochondrial dysfunction mediated apoptosis of HT-29 cells through CS-PAC-AgNPs and investigation of genotoxic effects in zebra (Danio rerio) fish model for drug delivery. Mani Suganya, et al. Saudi J Biol Sci. 2019 May;26(4):767-776. PMC6486539, F9
